varespladib methyl
Bungarus caeruleus, Comparative Toxicogenomics Database, MeSH C545088

Effects on cell and tissue processes:
- varespladib methyl results in decreased phospholipase A2 activity (PMID 27571102)
